MNXR163711: 1-palmitoyl-2-acyl-sn-glycero-3-phosphocholine:lipid-IIA palmitoyltransferase

Reaction: 2-Acyl-sn-glycero-3-phosphocholine (MNXM1108088) + lipid IIB (MNXM728872) = lipid IIA (MNXM727329) + a 1-hexadecanoyl-2-acyl-sn-glycero-3-phosphocholine (MNXM727588)
Not balanced or not checked.
Compounds:
- 2-Acyl-sn-glycero-3-phosphocholine (MNXM1108088; keggC:C04233), C9H20NO7P*, charge 1, SMILES [*]C(=O)O[C@H](CO)COP(=O)(O)OCC[N+](C)(C)C
- lipid IIB (MNXM728872; chebi:87058), C89H167N3O27P2, charge -2, SMILES CCCCCCCCCCCCCCCC(=O)O[C@H](CCCCCCCCCCC)CC(=O)N[C@H]1[C@@H](OP(=O)([O-])O[C@H]2OC[C@H]([NH3+])[C@H](O)[C@H]2O)O[C@H](CO[C@@H]2O[C@H](CO)[C@@H](OP(=O)([O-])[O-])[C@H](OC(=O)C[C@H](O)CCCCCCCCCCC)[C@H]2NC(=O)C[C@H](O)CCCCCCCCCCC)[C@@H](O)[C@@H]1OC(=O)C[C@H](O)CCCCCCCCCCC
- lipid IIA (MNXM727329; chebi:86226), C73H137N3O26P2, charge -2, SMILES CCCCCCCCCCC[C@@H](O)CC(=O)N[C@H]1[C@H](OC[C@H]2O[C@H](OP(=O)([O-])O[C@H]3OC[C@H]([NH3+])[C@H](O)[C@H]3O)[C@H](NC(=O)C[C@H](O)CCCCCCCCCCC)[C@@H](OC(=O)C[C@H](O)CCCCCCCCCCC)[C@@H]2O)O[C@H](CO)[C@@H](OP(=O)([O-])[O-])[C@@H]1OC(=O)C[C@H](O)CCCCCCCCCCC
- a 1-hexadecanoyl-2-acyl-sn-glycero-3-phosphocholine (MNXM727588; chebi:77369), C25H49NO8P*, charge 0, SMILES [*]C(=O)O[C@H](COC(=O)CCCCCCCCCCCCCCC)COP(=O)([O-])OCC[N+](C)(C)C
EC numbers: 2.3.1.251 (lipid IVA palmitoyltransferase)

The same reaction in each source database:
- KEGG R12206 (1-palmitoyl-2-acyl-sn-glycero-3-phosphocholine:lipid-IIA palmitoyltransferase): Palmitoylphosphatidylcholine + Lipid IIA <=> 2-Acyl-sn-glycero-3-phosphocholine + Lipid IIB
